A drug group

## Class
Neuropsychiatric agent
DG03200  Antipsychotic agent
DG01940  Butyrophenone derivative

Name of this drug group: Melperone
KEGG drug group DG00887

## Members
D07309  Melperone (INN)
D08172  Melperone hydrochloride

## Comment
ATC code: N05AD03
